Relations of Homo sapiens LINC02005 in Comparative Toxicogenomics Database, through Pathway Commons

LINC02005 is affected by S-(1,2-dichlorovinyl)-L-cysteine [PMID 35811015]; lipopolysaccharide [PMID 35811015].